Regulated operon: ycbCDEFGHJ
Species: Bacillus subtilis 168
Database: DBTBS 4.1

Genes
Genes Synonyms Direction Genome position Function COG ID
ycbC
+ 267890..268816 COG0329EM
ycbD
+ 268846..270312 COG1012C
ycbE
+ 270387..271754

 
ycbF
+ 271791..273158

 
ycbG
+ 273237..273938 COG2186K
ycbH
+ 274020..275552

 
ycbJ
+ 275838..276758 COG3173R

Operon evidence: Northern blotting (8.3 kb transcript)
Reference: Hosoya S, et al. (2002)
Comments: Internal promoter in front of ycbG, leading to a 2.3 kb ybcGH transcript. Measured mRNA transcripts suggest that readthrough terminators may exist behind ycbG and ycbH, leading to a 5.9 kb ybcCDEFG transcript, a 0.8 kb ybcG transcript, a 7.4 ybcCDEFGH transcript, and a 2.3 kb ybcGH transcript. Northern blotting results in BSORF various transcripts in this region.

Promoters

No Data

Terminator

Terminator sequence Absolute position Position from stop codon Free energy [kcal/mol] Downstream of
CGAGACCCTCGTCCTTTGCATAGGACGGGGGTTTTTTGTGTTTCTT
     >>>>>>>>>>      <<<<<<<<<<
277049..277074
291..316
-19.5
ycbJ
